Pathway: L-histidine degradation into L-glutamate
Organism: Phocaeicola vulgatus (strain ATCC 8482 / DSM 1447 / JCM 5826 / CCUG 4940 / NBRC 14291 / NCTC 11154) (Bacteroides vulgatus)

Class: Amino-acid degradation

Sub-pathway: N-formimidoyl-L-glutamate from L-histidine
Step 3 of 3: Imidazolonepropionase, gene hutI (BVU_0336), UniProt A6KX92, EC 3.5.2.7
  4-imidazolone-5-propanoate + H2O = N-formimidoyl-L-glutamate [RHEA:23660]
  Cofactors: Zn(2+), Fe(3+)
  Location: Cytoplasm
  Function: Catalyzes the hydrolytic cleavage of the carbon-nitrogen bond in imidazolone-5-propanoate to yield N-formimidoyl-L-glutamate. It is the third step in the universal histidine degradation pathway.
  Evidence for the pathway: by sequence model
